MIR135B: innate immunity interactions
Curated in InnateDB. Organism: Homo sapiens.

- EGR1 interacts with MIR135B (physical association; MIR135B dna). chromatin immunoprecipitation assay, lymphocyte, chronic myeloid leukemia cell line, PMID 20811575; chromatin immunoprecipitation assay, lymphocyte, chronic myeloid leukemia cell line, PMID 20690147